Organism: Halorubrum lacusprofundi (strain ATCC 49239 / DSM 5036 / JCM 8891 / ACAM 34)

Member: Pyridoxal 5'-phosphate synthase subunit PdxS, gene pdxS (Hlac_2223), UniProt B9LRS6, EC 4.3.3.6
  aldehydo-D-ribose 5-phosphate + D-glyceraldehyde 3-phosphate + L-glutamine = pyridoxal 5'-phosphate + L-glutamate + phosphate + 3 H2O + H(+) [RHEA:31507]
  Function: Catalyzes the formation of pyridoxal 5'-phosphate from ribose 5-phosphate (RBP), glyceraldehyde 3-phosphate (G3P) and ammonia. The ammonia is provided by the PdxT subunit. Can also use ribulose 5-phosphate and dihydroxyacetone phosphate as substrates, resulting from enzyme-catalyzed isomerization of RBP and G3P, respectively.
  Evidence for the pathway: by sequence model
Member: Pyridoxal 5'-phosphate synthase subunit PdxT, gene pdxT (Hlac_0370), UniProt B9LSC8, EC 4.3.3.6, 3.5.1.2
  aldehydo-D-ribose 5-phosphate + D-glyceraldehyde 3-phosphate + L-glutamine = pyridoxal 5'-phosphate + L-glutamate + phosphate + 3 H2O + H(+) [RHEA:31507]
  L-glutamine + H2O = L-glutamate + NH4(+) [RHEA:15889]
  Evidence for the pathway: by sequence model

Pathway: pyridoxal 5'-phosphate biosynthesis (cofactor biosynthesis) in Halorubrum lacusprofundi (strain ATCC 49239 / DSM 5036 / JCM 8891 / ACAM 34).
